TGFB-Smad signaling pathway
The SUMO System and TGFβ Signaling Interplay in Regulation of Epithelial-Mesenchymal Transition: Implications for Cancer Progression. Ayan Chanda, et al. Cancers (Basel). 2018 Aug;10(8):264. PMC6115711, Figure 2

The transforming growth factor beta (TGFβ)-smad signaling pathway. The TGFβ ligand binds the transmembrane type II ser/thr kinase receptor (TβRII) leading to recruitment of type I ser/thr kinase receptor (TβRI). Within this complex, TβRII transphosphorylates the TβRI within the GS domain which in turn promotes the activation of the TβRI's kinase moiety. The activated ligand-receptor heteromeric complex associate with the Receptor-regulated Smad 2 and 3, whereby the last two C-terminal serine residues within these Smads are targeted by phosphorylation by the TβRI kinase. The TGFβ-phosphorylated R-Smad dissociates from the receptor complex and forms a hetero-oligomer complex with the common-partner Smad4, and the complex accumulates in the nucleus. Within the nucleus, the Smad complex binds to specific DNA elements on TGFβ-responsive genes and in collaboration with other transcription factors and transcriptional coregulators, including SnoN, can positively or negatively regulate the expression of these genes and consequent responses including EMT. The ubiquitin E3 ligase Smurf2 is recruited to the activated TGFβ receptors leading to their ubiquitin-mediated degradation and suppression of TGFβ signaling pathway.
